Pathway figure: Gene network analysis for 18 key genes involved in age-dependent tumor progression
Paper: Host Age Is a Systemic Regulator of Gene Expression Impacting Cancer Progression. Afshin Beheshti, et al. Cancer Res. ;75(6):1134-1143. PMC4397972, F4
Possible Homo sapiens genes, matched automatically to the figure's text: FADD, CASP3, CTNNB1, S100A4, TGFB1, TP53, EXT2, SRSF2, PCBP2, STIP1, FSCN1, CCNB1, SDC1, ARHGDIB, BAX, HEXA, EIF3A, CALR, B4GALT1, POLR2A, PDIA3
Possible Mus musculus genes, matched automatically to the figure's text: Fadd, Casp3, Ctnnb1, S100a4, Tgfb1, Ext2, Srsf2, Pcbp2, Stip1, Fscn1, Ccnb1, Sdc1, Arhgdib, Bax, Hexa, Eif3a, Calr, B4galt1, Polr2a, Pdia3

Caption: Gene network analysis for 18 key genes involved in age-dependent tumor progression. Pathway analysis was done with IPA software. The network depicted contains a central node for TGFβ1 connected to the other 17 genes with direct (solid lines) and indirect (dashed lines) relationships to these molecules. Log2-fold changes to the gene expression were used to obtain shades of green for regulation levels for the downregulated (>1.2-fold) genes, whereas shades of red depict regulation levels for the upregulated (>1.2-fold) genes. Gray, genes that exist in the network without a significant 1.2-fold change under the perturbation investigated. The darker the shade of green or red, the greater the fold change.
